HMLALPHA1 (SGD:S000000571)
Organism: Saccharomyces cerevisiae S288C
Type: Gene Ontology causal activity model

Annotated activities:
- HMLALPHA1 has DNA binding, bending [PMID 7034964]
- HMLALPHA1 acts in regulation of transcription by RNA polymerase II [PMID 7034964]
- HMLALPHA1 acts in regulation of mating-type specific transcription, DNA-templated [PMID 7034964]
- HMLALPHA1 has transcription coactivator activity [PMID 7034964]
Other statements:
- HMLALPHA1 (located in nucleus) [PMID 7034964]